SynGO synapse annotation of Cacnb4
Organism: Mus musculus
Type: Gene Ontology causal activity model
Rationale: Electrophysiological analysis of evoked synaptic currents in CACNAB4 KO animals in somatosensroy thalamic neurons. A strong parallel decrease in both NMDA and non-NMDA components strongly implies a defect which is presynaptic in origin. The absence of an impact on inhibitory transmission suggests it is not related AP waveform changes. 8/2/2018 Pim - Literal: "We found a similar decrease in glutamatergic but not GABAergic responses in Cacna1atg homozygotes, suggesting that the independent mutations in the two strains each affected P/Q channel function by causing defective neurotransmitter release specific to glutamatergic synapses in the somatosensory thalamus.. Experimental description: Methods: Mouse colonies Colonies of Cacnb4lh homozygotes and their nonepileptic background control strain [designated 1/1: descended from (C57BL/ 6JEi 3 C3H/HeSnJ) F1s] were maintained in the Duke University vivarium. Male lethargic heterozygotes (Cacnb4lh/1) were bred with female lethargic heterozygotes to produce 25% homozygous Cacnb4lh in the progeny

Annotated activities:
1. activity of Cacnb4 [electrophysiology assay, field potential recording, knockout, patch-clamp recording: PMID 10322048]
   part of: regulation of synaptic vesicle exocytosis (occurs in glutamatergic synapse (part of dorsal plus ventral thalamus)) [PMID 10322048]

Gene products: Cacnb4